Pathway figure: Renshen Baidu powder protects ulcerative colitis via inhibiting the PI3K/Akt/NFKB signaling pathway
Paper: Renshen Baidu powder protects ulcerative colitis via inhibiting the PI3K/Akt/NF-κB signaling pathway. Zhen Ye, et al. Front Pharmacol. 2022;13:880589. PMC9399752, F4

Caption: Correlation among the chemical components, candidate targets, and involved pathways of RSBDP. Hexagon nodes refer to medicinals, circular nodes refer to the major constituents in the 10 medicinals, diamond nodes refer to putative targets, and triangle nodes refer to the putative gene enrichment pathways.
